SBML model, repository sybila/biodivine-boolean-models: Signal Transduction in Fibroblasts (part 3 of 4)

Publication: PMID 18250321

This model represents a set of generic, commonly expressed receptor signaling pathways, including EGFR, G-protein-coupled receptor (alpha i, alpha q, alpha 12/13, and alpha s ligands), integrin, and stress pathways.

- PDK1: level 1 if S_82 = 1 or S_69 = 1; otherwise 0
   inputs: p90RSK (activates), Src (activates)
   PIP2_34 [6, 24, 11, 12, 31, 27, 2] OR PIP3_345 [27, 2, 4, 30, 25, 9, 11, 7, 3, 16, 12, 17, 14, 31, 22, 23, 21] are required only to localize PDK1. However, PDK1 has (different) activity in the cytosol and the membrane, so PI3P-mediate localization does not determine the ON/OFF status of PDK1. This means that, from a logical perspective, PI3P's are not inputs to PDK1. Thus, in order to discriminate 'ON in the cytosol' from 'ON in the membrane,' PDK1 and PI3P's will appear as inputs to the appropriate nodes and PI3P's will not appear as inputs to PDK1. As far as the logical inputs to PDK1, it ha
- RGS: level 1 if S_55 = 1 and S_135 = 1; otherwise 0
   inputs: CaM (activates), PIP3_345 (activates)
   There are many different RGS's, each with different mechanisms of regulation. In the model, RGS will be an idealized version of RGS. PIP3_345 keeps RGS associated with the membrane [3, 4] and is a negative regulator [2, 5, 3]. RGS's may also bind to GPCR to dictate specificity in RGS-Ga interactions, but this binding is independent of the activation state of the GPCR [4] so it will be left out. CaM relieves the PIP3_345 mediated inhibition of RGS [1, 2, 3], and it is dominant over PIP3_345. After CaM activation, the idealized RGS is active to all Ga's.
- GCK: level 1 if S_10 = 1; otherwise 0
   inputs: Trafs (activates)
   GCK is activated by Trafs {[4], Lewis, [3], Lee}.
- Palpha_1213R: level 1 if S_17 = 1 and S_124 = 1; otherwise 0
   inputs: GRK (activates), alpha_1213R (activates)
   DEFAULT CONTENT
- Cas: level 1 if S_82 = 1 and S_130 = 1 and not (S_57 = 1 and S_42 = 1); otherwise 0
   inputs: Cas (activates), PTPPEST (inhibits), Src (activates), Fak (activates)
   Cas is activated by Src AND Fak [19, 8, 30, 24, 12, 6, 18, 13, 33, 16, 36, 23, 2, 32, 20, 14, 25, 37, 34, 10, 5, 7, 31, 15, 21, 3, 22, 11, 26, 9, 4]. PTPPEST deactivates Cas [30, 18, 13, 35, 1, 38, 33, 24, 29] after Cas has been activated. There is literature that says that PTP1b is also a negative regulator of Cas [30, 6, 27, 16, 28, 5], but there is a newer paper that shows it is not [17]. Therefore, PTP1b will be left out.
- Raf: level 1 if S_82 = 1 and not (S_43 = 1) and S_24 = 1 and S_62 = 1 and S_49 = 1 or S_90 = 1 and S_43 = 1 or S_62 = 1 and not (S_111 = 1) and not (S_45 = 1) and not (S_90 = 1) and S_43 = 1 or S_43 = 1 and not (S_32 = 1) and not (S_111 = 1) and not (S_45 = 1); otherwise 0
   inputs: Raf_Loc (activates), PAK (activates), RKIP (activates), Raf (dual effect), PKA (inhibits), Akt (inhibits), Erk (inhibits), Src (activates), Ras (dual effect)
   Erk is a negative regulator that inactivates Raf-1 [82, 31, 67]. Akt [41, 71, 77, 55, 43, 17, 79, 31, 49, 39] and PKA [31, 75, 76, 43, 77, 82, 85, 79, 77, 49, 67] are negatives, they are in an OR. All of the negative regulators generally inactivate Raf when it was already ON unless exeption is stated below. PP2a is necessary to dephosphorylate the inhibitory site on Raf when Raf was OFF [61, 47, 85, 16, 79, 44, 49]. Pak phosphorylates Raf and is required for the integrin-stimulated and anchorage-dependent activation of Raf, but doesn't seem to be sufficient to activate Raf without Src phosphor
- Crk: level 1 if S_42 = 1 and (S_82 = 1 or S_130 = 1) and not (S_57 = 1); otherwise 0
   inputs: Cas (activates), PTPPEST (inhibits), Src (activates), Fak (activates)
   The main activator of Crk is Cas [16, 10, 9, 3, 12, 13, 8, 5, 6, 14]. It appears that Fak OR Src phosphorylation of paxillin is necessary to localize Crk for subsequent signaling through DOCK180 [, 14, 17], so they are necessary for Crk activation. PTPPEST can block Cas/Crk/DOCK180 signaling by dephosphorylating paxillin [], so PTPPEST will be a negative (dominant) regulator of Crk.
- Erk: level 1 if S_71 = 1 or S_45 = 1 and not (S_67 = 1 or S_116 = 1); otherwise 0
   inputs: MKPs (inhibits), PP2A (inhibits), Erk (activates), Mek (activates)
   Mek activates Erk [24, 76, 36, 75, 28, 11, 12, 46, 53, 32, 42, 56, 57, 10, 30, 58, 74, 48, 50, 23, 38, 69, 35, 29, 22, 60, 44, 1, 49, 51, 67]. PP2A is a negative regulator [54, 43, 6, 48, 32, 44, 65, 73, 66, 16, 39] MKPs are negative regulators [54, 30, 64, 32, 65, 73, 38, 20, 29, 9, 59]. As far as dominance; if Erk is ON, then Mek is dominant to the negative regulators. If Erk is OFF, Mek is also dominant. If Erk is ON and everything else[pos. and negative] is OFF, Erk stays ON by itself.
- PI5K: level 1 if S_8 = 1 or S_82 = 1 and not (S_47 = 1) and not (S_100 = 1) and S_130 = 1 or S_1 = 1 or S_80 = 1 or S_47 = 1 and S_100 = 1; otherwise 0
   inputs: RhoK (activates), PI5K (dual effect), Src (activates), PA (activates), Talin (dual effect), ARF (activates), Fak (activates)
   PI5K is activated by RhoK [18, 7, 32, 8, 29, 15, 4, 22, 6, 28], PA [15, 29, 16, 9, 34, 10, 19, 38, 18, 33, 37, 36, 28], and ARF [16, 5, 33, 34, 3, 38, 2, 36, 18, 28]. They all can activate PI5K independently [18], so they are in an OR relation. When PI5K is OFF and talin is OFF, then Src AND Fak can activate PI5K [35, 32, 27, 30, 11, 13, 18, 28]. When PI5K is ON and talin is ON, PI5K is localized to focal adhesions and ON [11, 13, 13, 24, 23, 14, 21, 35, 12, 26, 39, 18]. There is evidence that integrin and PI5K binding to talin is mutually exclusive, but it is not clear if this is the case [17
- alpha_iR: level 1 if S_46 = 1 and not (S_58 = 1 and (S_117 = 1 or not (S_48 = 1) and not (S_46 = 1) and not (S_117 = 1))) or S_117 = 1 and not (S_58 = 1) and not (S_58 = 1 and (S_117 = 1 or not (S_48 = 1) and not (S_46 = 1) and not (S_117 = 1))) or S_48 = 1 and not (S_58 = 1 and (S_117 = 1 or not (S_48 = 1) and not (S_46 = 1) and not (S_117 = 1))); otherwise 0
   inputs: alpha_iR (dual effect), B_Arrestin (inhibits), alpha_iL (dual effect), Palpha_iR (dual effect)
   alpha-i_R is stimulated by its ligand alpha-i_lig. GRK phosphorylates alpha-i_R, but this has no effect on its own [10, 6, 4, 9, 8]. When GRK does phosphorylate alpha-i_R, B_Arrestin has to be ON to turn alpha-i_R OFF [5, 1]. GRK only phosphorylates alpha-i_R when alpha-i_R is ON [6], so alpha-i_R will be an input to itself. The external inputs will not be dominant to the negative regulators (otherwise the negative regulators really have no effect). Note, our GPCRs are separated into two nodes so that more realistic and precise simulation can be conducted. Since the phosphorylation of GPCRs an
- RKIP: level 1 if S_27 = 1; otherwise 0
   inputs: PKC (activates)
   RKIP is 'ON' when it is phosphorylated by PKC. Therefore, PKC is a positive regulator of RKIP. [1, 3, 4, 2]
- Tiam: level 1 if S_27 = 1 and (S_128 = 1 or S_135 = 1) and (S_33 = 1 or S_2 = 1 or S_90 = 1) or S_82 = 1 and (S_128 = 1 or S_135 = 1) and (S_33 = 1 or S_2 = 1 or S_90 = 1) or S_12 = 1 and (S_128 = 1 or S_135 = 1) and (S_33 = 1 or S_2 = 1 or S_90 = 1); otherwise 0
   inputs: CaMK (activates), PIP2_34 (activates), PKC (activates), Rap1 (activates), PIP3_345 (activates), Src (activates), PIP2_45 (activates), Ras (activates)
   Ras [2, 16, 14, 11] OR Rap1b [5, 8] OR PIP2_45 [6, 7] are positive regulators of Tiam, but are not sufficient. They are likely responsible for localizing Tiam to the membrane, so they are necessary but not sufficient and in an OR relation. Once at the membrane, PH binding of PI3K products is necessary but not sufficient for Tiam activation [13, 16, 15, 1, 4, 6, 14]. Therefore PIP2_34 OR PIP3_345 are necessary but not sufficient. Finally, phosphorylation by either CamK [14, 12, 6, 7] OR Src [14, 12] OR PKC [14, 12] is necessary to turn on the GEF activity.
- cAMP: level 1 if S_51 = 1 and not (S_70 = 1) or S_4 = 1 and not (S_70 = 1); otherwise 0
   inputs: PDE4 (inhibits), AC (activates), cAMP (activates)
   Activation (creation) of cAMP is through AC [2, 1, 11, 10]. PDE4 is a negative regulator of cAMP, and we are making it dominant based on the strong localization of PDE4 (by B_Arrestin binding) to the site of cAMP production [9, 13, 3].
- RalBP1: level 1 if S_104 = 1; otherwise 0
   inputs: Ral (activates)
   RalBP1 is activated by Ral [2, 3, 1, 6].
- MLK3: level 1 if S_122 = 1 or S_136 = 1 or S_133 = 1; otherwise 0
   inputs: Cdc42 (activates), Rac (activates), IL1_TNFR (activates)
   MLK3 is activated by Rac and Cdc42 [5, 4, 3, 2] or the IL1-TNFR [6].
- NIK: level 1 if S_60 = 1 or S_64 = 1; otherwise 0
   inputs: TAK1 (activates), Nck (activates)
   DEFAULT CONTENT
- CaM: level 1 if S_125 = 1; otherwise 0
   inputs: Ca (activates)
   CaM is activated by Ca [2, 5, 3, 1].
- PI4K: level 1 if S_1 = 1 or S_37 = 1 or S_27 = 1 or S_84 = 1 or S_35 = 1; otherwise 0
   inputs: PKC (activates), Gaq (activates), Gai (activates), Rho (activates), ARF (activates)
   Rho stimulates PI4K [2, 5], as does PKC [3], Gai [3], Gaq [3], and ARF [4]. All of these are in an OR relation.
- PTPPEST: level 1 if S_75 = 1 and S_97 = 1 and not (S_32 = 1 or S_27 = 1); otherwise 0
   inputs: PKC (inhibits), PKA (inhibits), Integrins (activates), ECM (activates)
   Integrins AND ECM activate PTPPEST [2]. PKC OR PKA are negative regulators of PTPPEST [1, 2]. We make them dominant because the phosphorylation state of PTPPEST is not known when regulated by integrins [2].
- B_Arrestin: level 1 if S_25 = 1 or S_117 = 1 or S_41 = 1 or S_120 = 1; otherwise 0
   inputs: Palpha_1213R (activates), Palpha_qR (activates), Palpha_sR (activates), Palpha_iR (activates)
   B_Arrestin is activated by GPCR's when they are phosphorylated by GRK [4, 3, 1, 2]. Therefore, Palpha-s_R OR Palpha-q_R OR Palpha-i_R OR Palpha-12_13_R need to be ON to activate B_Arrestin (for Palpha-s_R see alpha-s_R...).
- RasGRF_GRP: level 1 if S_55 = 1 and S_133 = 1 or S_113 = 1 and S_133 = 1; otherwise 0
   inputs: DAG (activates), CaM (activates), Cdc42 (activates)
   RasGrf's and RasGrp's have different tissue distributions with differing amounts of information available on each. Therefore this node is a composite generalization of RasGrf's and RasGrp's designed to have a connection between calcium and Ras. Its inputs are CaM, DAG, and Cdc42. Based on the composite data, the logic will be that Cdc42 is a dominant negative regulator when Cdc42 is off [7], DAG OR CaM can activate RasGRF/RasGRP [3, 11].
- TAK1: level 1 if S_112 = 1; otherwise 0
   inputs: Tab_12 (activates)
   TAK1 is activated by Tab1 and Tab2 [5, 6, 4, 3, 1]. To simplify the interactions, we have Tab_1_2 representing both forms of TAB.
- Myosin: level 1 if S_61 = 1 and not (S_139 = 1) and not (S_139 = 1 and S_61 = 1) or S_55 = 1 and S_72 = 1 and not (S_61 = 1) and not (S_139 = 1 and S_61 = 1) or S_8 = 1 and (not (S_61 = 1) or not (S_139 = 1)) and not (S_139 = 1 and S_61 = 1) or S_62 = 1 and (not (S_61 = 1) or not (S_139 = 1)) and not (S_139 = 1 and S_61 = 1) or S_72 = 1 and S_55 = 1 and not (S_139 = 1) and not (S_139 = 1 and S_61 = 1) or S_118 = 1 and (not (S_61 = 1) or not (S_139 = 1)) and not (S_139 = 1 and S_61 = 1); otherwise 0
   inputs: RhoK (activates), CaM (activates), PAK (activates), ILK (activates), MLCP (inhibits), MLCK (activates), Myosin (dual effect)
   MLCP turns Myosin OFF if it was ON [12, 11, 8, 3, 5]. If Myosin is OFF, MLCP has no effect and either RhoK [9, 15, 12, 5, 3, 10, 1, 20, 7] OR (CaM [4, 5, 8, 14] AND MLCK [13, 9, 19, 11, 12, 18, 5, 17, 14]) OR ILK [2, 3, 8, 7] OR PAK [9, 7] can turn ON Myosin. The same OR combination will activate Myosin if Mysosin OR MLCP is OFF, but if Myosin is ON and MLCP is OFF, Myosin will remain ON regardless.
- PAK: level 1 if S_122 = 1 and (S_64 = 1 and not (S_111 = 1) or S_92 = 1) and not (S_32 = 1) or S_133 = 1 and (S_64 = 1 and not (S_111 = 1) or S_92 = 1) and not (S_32 = 1) or S_82 = 1 and S_62 = 1 and (S_133 = 1 or S_122 = 1) and not (S_93 = 1 or S_32 = 1); otherwise 0
   inputs: Grb2 (activates), PAK (activates), PKA (inhibits), Cdc42 (activates), Nck (activates), Akt (inhibits), Rac (activates), Src (activates), PTP1b (inhibits)
   PKA is a dominant negative regulator of PAK [3, 7, 28, 9, 14, 42]. PTP1b is a negative regulator dominant to Src [20]. Cdc42 [35, 31, 29, 28, 32, 17, 36, 19, 23, 21, 4, 16, 37, 13, 10, 2, 15, 38, 34, 8, 18, 6] OR Rac [35, 31, 4, 28, 17, 36, 19, 16, 37, 13, 32, 11, 10, 23, 2, 38, 34, 8, 33, 1] can activate PAK when PAK is bound to Nck [34, 28, 17, 36, 19, 24, 25] OR Grb2 [28]. Binding to Nck, however, is Akt-dependent. Akt block the activation of PAK via Nck [28, 41]. PAK also seems to be a PDK1 substrate [39, 28], however the PDK1 on PAK activation seems to be T cell and PDGF dependent. [28] T
- PLA2: level 1 if S_2 = 1 and S_45 = 1 and S_135 = 1 or S_135 = 1 and S_12 = 1 and S_2 = 1 or S_45 = 1 and S_125 = 1 or S_12 = 1 and S_125 = 1; otherwise 0
   inputs: CaMK (activates), Ca (activates), PIP3_345 (activates), Erk (activates), PIP2_45 (activates)
   PLA2 is defined as ON when it is localized and activated. Ca OR (PIP2_45 AND PIP3_345) is required to localize PLA2 to the membrane [6, 9, 8]. Following its localization, PLA2 is activated by its phosphorylation by either Erk or CaMK. [8, 3, 7, 4, 1, 6, 5]
- Nck: level 1 if S_42 = 1 or S_21 = 1; otherwise 0
   inputs: Cas (activates), EGFR (activates)
   Cas [5, 2] OR EGFR [4, 1] can activate Nck.
- PIP_4: level 1 if S_83 = 1 and not (S_65 = 1) and S_128 = 1 and not (S_68 = 1 and S_65 = 1 or S_47 = 1 and S_65 = 1) or S_65 = 1 and not (S_47 = 1) and not (S_68 = 1) and not (S_68 = 1 and S_65 = 1 or S_47 = 1 and S_65 = 1) or S_56 = 1 and not (S_65 = 1) and not (S_68 = 1 and S_65 = 1 or S_47 = 1 and S_65 = 1); otherwise 0
   inputs: PI4K (activates), PIP2_34 (activates), PI5K (inhibits), PTEN (activates), PIP_4 (dual effect), PI3K (inhibits)
   PI3K [22, 26, 25, 30, 29, 15, 17, 32, 13, 4, 24, 11] OR PI5K [25, 10, 5, 6, 31, 7, 24, 8, 9, 3, 21, 14, 19] negatively regulate PIP4 by phosphorylation. PI4K [18, 25, 26, 10, 21, 14, 1, 19] OR (PTEN AND PIP2_34) [12, 29, 23, 20, 16, 24, 1, 16] are positive regulators of PIP4. The positive regulators are dominant to the negative ones when PIP4 is ON . Thus the negative regulators are dominant to the positive ones when PIP4 is OFF.
- Csk: level 1 if S_114 = 1 and (S_131 = 1 or S_26 = 1 or S_32 = 1 or S_87 = 1 or not (S_131 = 1) and not (S_26 = 1) and not (S_32 = 1) and not (S_87 = 1) and not (S_76 = 1)) or S_130 = 1 and S_82 = 1 and S_114 = 1 and not (S_76 = 1); otherwise 0
   inputs: Gbg_1213 (dual effect), Gbg_q (dual effect), PKA (dual effect), Src (activates), Gbg_i (dual effect), Cbp (activates), SHP2 (inhibits), Fak (activates)
   Cbp is a required positive regulator of Csk[14, 8, 16], thus the following activators are in an AND with Cbp. Fak AND Src also activate Csk by Paxillin phosphorylation [2, 5, 10]. PKA [1, 9, 6] OR Gbg_i OR Gbg_12_13 OR Gbg_q [13, 6, 12] are also positive regulators of Csk. SHP2 is a negative regulator, dominant to Fak AND Src activators [7].
- PP2A: level 1 if not (S_21 = 1) or not (S_21 = 1); otherwise 0
   inputs: EGFR (inhibits)
   Src [6] OR EGFR [6, 9, 2] are negative regulators of PP2A. However, PP2A seems to inactivate Src [1], therefore the effect of Src will fall out of the logic. cAMP [9, 7] can activate PP2A, also, PP2A can reactivate itself [6].
- PI3K: level 1 if S_21 = 1 and S_82 = 1 or S_106 = 1 or S_44 = 1 or S_87 = 1 or S_90 = 1 or S_130 = 1; otherwise 0
   inputs: Src (activates), EGFR (activates), Gab1 (activates), Gbg_i (activates), Ras (activates), Crk (activates), Fak (activates)
   Ras can activate PI3K [10, 13, 9, 79, 11, 86, 29, 77, 60, 47, 24, 22, 66, 64, 42, 31, 69, 15, 35, 81, 67, 76, 3, 61, 72, 46, 31, 61, 69]. Src [26, 52, 14, 80, 38] AND EGFR [41, 12, 85, 21, 23, 14, 27, 76, 34, 84] can activate PI3K. Src and EGFR are in an AND since Src phosphorylation of EGFR creates a separate activation state of EGFR (see EGFR or PLC_g) [27, 41, 52, 14, 62, 51, 83]. Gbg_i can activate PI3K [45, 14, 30, 24, 8, 54, 42, 71]. Fak can activate PI3K [59, 4, 6, 22, 73, 57, 32, 39]. Crk can activate PI3K [1, 25]. Gab1 [41, 5, 34, 16, 55, 75, 34, 69, 78, 58] can activate PI3K. Rab1 ma
- p90RSK: level 1 if S_45 = 1 and S_38 = 1 and not (S_69 = 1); otherwise 0
   inputs: p90RSK (inhibits), Erk (activates), PDK1 (activates)
   DEFAULT CONTENT
- PDE4: level 1 if S_58 = 1 and not (S_45 = 1) or S_32 = 1 and S_58 = 1; otherwise 0
   inputs: B_Arrestin (activates), PKA (activates), Erk (inhibits)
   Proposed new B_Arrestin turns PDE4 ON if Erk is OFF. PKA AND B_Arrestin are dominant to the negative regulation of Erk. Old B_Arrestin [3, 2] and PKA [2] are positive regulators of PDE4; Erk is a negative regulator [3, 2]. B_Arrestin is required for the recruitment of PDE4 [3] to the GPCR and is therefore necessary for PDE4 activation. PKA is dominant to Erk [2, 3].
- Mek: level 1 if S_30 = 1 and not (S_67 = 1 and S_71 = 1) or S_110 = 1 and S_43 = 1 and not (S_67 = 1 and S_71 = 1) or S_95 = 1 and S_43 = 1 and not (S_67 = 1 and S_71 = 1) or S_62 = 1 and S_30 = 1 and not (S_67 = 1 and S_71 = 1) or S_43 = 1 and S_30 = 1 and not (S_67 = 1 and S_71 = 1) or S_127 = 1 and S_43 = 1 and not (S_67 = 1 and S_71 = 1); otherwise 0
   inputs: PAK (activates), Mekk2 (activates), Raf (activates), PP2A (inhibits), Tpl2 (activates), Mek (activates), Mekk1 (activates), Mekk3 (activates)
   PP2A is a negative regulator of Mek when it is ON [39, 46, 33, 36, 4, 61, 35, 12, 30]. Pak activates Mek [55, 24, 45, 2, 38] and is required, but not sufficient for Mek activity [8, 52, 2], however, reference [] shows that the presence of Pak is required for PDGF stimulation, not EGF. Therefore, PAK is in an AND with the Raf pathway, but the Raf pathway without PAK is sufficient to activate MEK without PAK activity. Raf can activate Mek [16, 65, 64, 20, 7, 9, 53, 47, 49, 26, 6, 14, 28, 51, 37, 63, 43, 24, 34, 41, 11, 56, 17, 57, 27, 42, 5, 25, 58, 2]. Tpl2 can as well [22, 53, 3, 41, 61, 60, 5
- MLCK: level 1 if S_45 = 1 and not (S_62 = 1) and not (S_32 = 1) and not (S_32 = 1 or S_62 = 1) or S_55 = 1 and not (S_62 = 1) and not (S_32 = 1) and not (S_32 = 1 or S_62 = 1); otherwise 0
   inputs: CaM (activates), PAK (inhibits), PKA (inhibits), Erk (activates)
   PKA [9, 1, 12] OR PAK [7, 18, 22, 1, 21, 9, 19, 8] can turn OFF MLCK. We have them as dominant. When both of those negative regulators are OFF, Erk [13, 2, 10, 20, 14, 17, 15, 6] OR CaM [5, 7, 16, 11] will turn MLCK ON.
- Arp_23: level 1 if S_86 = 1; otherwise 0
   inputs: WASP (activates)
   WASP is an activator of Arp_2_3 [4, 10, 9, 5, 15, 12, 14, 1, 8, 7, 3, 16, 2]. When WASP is OFF, Arp_2_3 is OFF. [13]
- Actin: level 1 if S_73 = 1 and S_61 = 1; otherwise 0
   inputs: Arp_23 (activates), Myosin (activates)
   Actin dynamics are very complicated and beyond the scope of this model. In this model Actin is only required for full focal adhesion formation. Therefore, Actin will be defined as ON when it is polymerized and bound to Myosin. Arp_2_3 is (mainly) responsible for polymerization [25, 5, 1, 11, 17, 13, 14], so Arp_2_3 AND Myosin will be the only two inputs.
- Integrins: level 1 if S_100 = 1 and not (S_118 = 1) and not (S_75 = 1) and S_97 = 1 or S_75 = 1 and not (S_118 = 1) and not (S_82 = 1) or S_67 = 1 and S_118 = 1 and S_97 = 1 and S_100 = 1 and not (S_75 = 1) or S_82 = 1 and not (S_67 = 1) and not (S_118 = 1) and not (S_75 = 1) and not (S_97 = 1) and not (S_100 = 1); otherwise 0
   inputs: PP2A (dual effect), ILK (dual effect), Src (dual effect), Integrins (dual effect), ECM (dual effect), Talin (dual effect)
   Talin is required for (inside-out) activation of Integrins [42, 7, 31, 8, 17, 45, 20, 25, 28]. ECM is required for (outside-in) activation [16, 30, 29, 19, 10, 4, 43, 14, 6, 21, 40]. When Talin AND ECM are ON, Integrins are activated and clustered. That will define Integrins as ON for the model. Src deactivates Integrins by direct phosphorylation of Integrins that displaces Talin [34, 31, 46, 19, 44, 22, 24]. Src deactivation is dominant to Talin activation, but only when Integrins are ON [17]. ILK also phosphorylates Integrins [36, 12] and it is likely that that phosphorylation negatively reg
- SHP2: level 1 if S_106 = 1; otherwise 0
   inputs: Gab1 (activates)
   Gab1 activates SHP2 {[10, 3, 6, 4, 12, 9, 13, 2, 8]}.
- MKK6: level 1 if S_105 = 1 and S_102 = 1 or S_62 = 1 and S_102 = 1 or S_132 = 1 and S_102 = 1 or S_30 = 1 and S_102 = 1 or S_53 = 1 and S_102 = 1 or S_60 = 1 and S_102 = 1; otherwise 0
   inputs: ASK1 (activates), MLK3 (activates), PAK (activates), TAK1 (activates), TAO_12 (activates), Tpl2 (activates), Mekk4 (activates)
   TAK1 [8, 7, 12, 4, 9] OR Mekk4 [4, 6] OR MLK3 [10, 12, 2] OR PAK [6, 3] OR TAO_1_2 [14] OR Tpl2 [6] can activate MKK6. ASK1 can also activate MKK6 [8, 10, 12, 4, 1, 15, 5, 6], and since ASK1 is required for p38/SAPK activation, ASK1 will be in an AND with the other activators.
- Raf_DeP: level 1 if S_67 = 1 and S_5 = 1 and not (S_78 = 1) or S_78 = 1 and not (S_24 = 1); otherwise 0
   inputs: Raf_Rest (activates), Raf_Loc (inhibits), Raf_DeP (dual effect), PP2A (activates)
   DEFAULT CONTENT
- p115RhoGEF: level 1 if S_99 = 1 and S_135 = 1; otherwise 0
   inputs: Ga_1213 (activates), PIP3_345 (activates)
   DEFAULT CONTENT
- PA: level 1 if S_137 = 1; otherwise 0
   inputs: PLD (activates)
   PLD creates/activates PA [19, 7, 5, 4, 8, 13, 14, 12, 15, 1, 9, 17, 2, 22, 16, 18, 20] when PA is OFF. Alternatively, PA can be produced from DAG with the help of DGK [19, 7, 3, 17, 6], however the PA produced frrom DAG is polyPA, which is not the same as monoPA produced by PLD. MonoPA seems to be the one regulating the Rho pathway [7, 11, 10]
- Shc: level 1 if S_21 = 1 and S_82 = 1 and S_130 = 1 and not (S_81 = 1 and S_83 = 1 and S_82 = 1 and S_21 = 1 and S_130 = 1); otherwise 0
   inputs: PTEN (dual effect), Shc (inhibits), Src (activates), EGFR (activates), Fak (activates)
   PTEN dephosphorylates (i.e, inactivates) Shc [20, 13, 8, 2, 3, 27]. Src [26, 11, 5, 14, 16, 10, 25, 6] AND with FAK [11, 9, 21, 10, 12, 22] AND EGFR [23, 15, 1, 21, 17] activate Shc.
- Src: level 1 if S_130 = 1 and S_93 = 1 and not (S_66 = 1 and S_82 = 1) or S_28 = 1 and S_58 = 1 and not (S_66 = 1 and S_82 = 1) or S_42 = 1 and S_93 = 1 and not (S_66 = 1 and S_82 = 1) or S_126 = 1 and not (S_66 = 1 and S_82 = 1) or S_21 = 1 and not (S_66 = 1 and S_82 = 1) or S_37 = 1 and S_58 = 1 and not (S_66 = 1 and S_82 = 1) or S_101 = 1 and S_58 = 1 and not (S_66 = 1 and S_82 = 1); otherwise 0
   inputs: Cas (activates), alpha_sR (activates), B_Arrestin (activates), Gas (activates), Csk (inhibits), Gai (activates), PTPa (activates), Src (activates), EGFR (activates), Fak (activates), PTP1b (activates)
   PTPa is a Src activator when Src is phosphorylated on Tyr527 (i.e. OFF)[15, 50, 60, 1, 23, 45]. Cas [19, 40, 25] and PTP1b [53, 1, 16, 60] and Fak [17, 38, 47, 43, 15, 13, 36, 9, 19, 23, 32, 29, 42, 11, 4, 31] are positive regulators. The activation logic is following: (PTP1b AND Cas) OR (Fak AND PTP1b) [31, 16]. Another way to activate Src is through B_Arrestin [22, 17, 3, 10, 59] AND (alpha-s_R [30, 55, 38, 59] OR Gai [44, 49, 31, 14, 59] OR Gas [31, 49, 19, 59]. Csk is a negative regulator which inactivates Src when Src is ON [6, 48, 31, 43, 7, 21, 19, 14, 27, 38, 12, 28, 58, 15, 56, 29, 59
- PTEN: level 1 if S_9 = 1 and S_133 = 1 and S_35 = 1 and S_68 = 1 and not (S_82 = 1 and S_83 = 1) or S_14 = 1 and not (S_82 = 1 and S_83 = 1); otherwise 0
   inputs: Pix_Cool (activates), Cdc42 (activates), PTEN (activates), Stress (activates), Src (inhibits), Rho (activates), PI3K (activates)
   Very little information is known about the activation of PTEN. Cdc42-alphaPIX complex AND Rho AND PI3K have to be present to activate/recruit PTEN [10, 5]. PTEN can be also activated by stress [3, 2]. Src deactivates PTEN when PTEN is ON [2].
- Gaq: level 1 if S_13 = 1 and not (S_84 = 1) and not (S_26 = 1) or S_84 = 1 and not (S_29 = 1) and not (S_39 = 1) and S_26 = 1; otherwise 0
   inputs: Gbg_q (dual effect), Gaq (dual effect), PLC_B (inhibits), alpha_qR (activates), RGS (inhibits)
   The activator of Gaq is the GPCR alpha-q_R [14, 1, 4, 13, 12]. Gaq is activated by alpha-q_R when Gaq is OFF AND Gbg_q is OFF [1, 8, 11, 10, 5, 1, 12]. Gbg_q is a GDI for Gaq, which keeps Gaq OFF when it is OFF [8, 11, 10, 13]. Gaq is deactivated by RGS when Gaq is GTP-bound (i.e., ON) [9, 7, 2, 3, 13]. RGS is in an OR with PLCb [6, 3, 15]. We are requiring RGS OR PLC_B to stimulate the GTPase activity of Gaq, so if Gaq is ON and RGS OR PLCb is OFF, Gaq will stay ON even in the absence of alpha-q_R activation (unless there is an initial condition of Gbg_q OFF) otherwise, RGS and PLC_B would si
- WASP: level 1 if S_82 = 1 and S_133 = 1 and S_44 = 1 and (S_92 = 1 or S_64 = 1 or S_2 = 1) and not (S_57 = 1) or S_133 = 1 and (S_82 = 1 or S_130 = 1) and not (S_57 = 1) and not (S_44 = 1) and (S_92 = 1 or S_64 = 1 or S_2 = 1) and not (S_57 = 1) or S_130 = 1 and (S_92 = 1 or S_64 = 1 or S_2 = 1) and S_133 = 1 and S_44 = 1 and not (S_57 = 1); otherwise 0
   inputs: Grb2 (activates), PTPPEST (inhibits), Cdc42 (activates), Nck (activates), Src (activates), PIP2_45 (activates), Crk (dual effect), Fak (activates)
   Cdc42 activates WASP [11, 4, 24, 20, 12, 6, 21, 18, 7, 23, 22, 16, 19, 13, 8, 9, 5] and Crk is in an AND with Cdc42 [14]. Ccd42 AND Crk are necessary, but they also require either the activity of Nck [14, 11, 7, 2] OR Grb2 [19, 17, 2], or the activity of PIP2_45 [11, 4, 18, 7, 23, 22, 21, 2, 20, 14, 9, 5] Finally, phophorylation by either Src OR Fak is required for WASP activity [10, 3, 10, 9]. PTPPEST negatively regulates the phosphorylation of WASP, and there is evidence that it works against the phosphorylation of the Src family kinases [1, 15, 25].
- Gbg_i: level 1 if S_37 = 1 or S_48 = 1 and not (S_37 = 1) and not (S_87 = 1); otherwise 0
   inputs: alpha_iR (activates), Gai (dual effect), Gbg_i (inhibits)
   Gbg_i is an idealized Gbg that specifically binds Gai. Gbg_i is activated by the GPCR alpha-i_R when it is associated with Gai (i.e., when both Gai and Gbg_i are OFF). It is deactivated when Gai is GDP-bound (OFF) (and Gbg_is ON) unless they are both OFF and alpha-i_R is ON. If Gai is ON, then Gbg_i is separated and is ON. {[8, 1, 9, 6, 7, 3, 2]}
- SAPK: level 1 if S_89 = 1 and not (S_116 = 1 and S_88 = 1 or S_67 = 1 and S_88 = 1) or S_108 = 1 and not (S_116 = 1 and S_88 = 1 or S_67 = 1 and S_88 = 1); otherwise 0
   inputs: MKK7 (activates), MKPs (inhibits), PP2A (inhibits), SAPK (activates), Sek1 (activates)
   MKK7 [10, 32, 4, 33, 12, 17, 28, 9, 20, 31, 19, 15, 21] OR SEK1 [8, 32, 24, 33, 29, 12, 10, 4, 22, 31, 17, 6, 19, 11, 21, 9, 20, 11, 13, 28, 34] activate SAPK. SAPK is deactivated by PP2A [14, 17, 2] OR MKPs [32, 17, 27, 31] when SAPK is ON. They are made dominant.
- MKK7: level 1 if S_110 = 1 and S_102 = 1 or S_132 = 1 and S_102 = 1 or S_53 = 1 and S_102 = 1 or S_95 = 1 and S_102 = 1 or S_98 = 1 and S_102 = 1 or S_20 = 1 and S_102 = 1 or S_127 = 1 and S_102 = 1; otherwise 0
   inputs: ASK1 (activates), MLK3 (activates), MLK2 (activates), Mekk2 (activates), Mekk1 (activates), Mekk4 (activates), MLK1 (activates), Mekk3 (activates)
   MEKK1 [3, 9, 4, 7, 2] OR Mekk2 [10] OR Mekk3 [7, 9, 10] OR Mekk4 [7, 9, 2] MLK1 [7] OR MLK2 [7] OR MLK3 [7] can activate MKK7. ASK1 can also activate MKK7 [8, 1, 7, 6, 9], and since ASK1 is required for p38/SAPK activation, ASK1 will be in an AND with the other activators.
- Ras: level 1 if S_76 = 1 or S_59 = 1 or S_115 = 1; otherwise 0
   inputs: p120RasGAP (inhibits), RasGRF_GRP (activates), Sos (activates), SHP2 (activates)
   Sos stimulates Ras [18, 54, 53, 9, 12, 40, 49, 25, 51, 6, 41, 21, 16, 50]. RasGRF stimulates Ras [58, 7, 52, 45, 23, 30, 2, 32]. PI3K stimulates Ras [17, 50, 47]. Shp2 stimulates Ras (via p90, which is not in the network) [34, 5, 24]. All of these are OR. p120Gap is a negative regulator [58, 18, 54, 8, 7, 52, 28, 1, 42] and is not dominant to any of the positive regulators.